Phosphatidylethanolamine biosynthesis in Yersinia enterocolitica serotype O:8 / biotype 1B (strain NCTC 13174 / 8081)

Class: Phospholipid metabolism

Sub-pathway: phosphatidylethanolamine from CDP-diacylglycerol
Step 2 of 2: Phosphatidylserine decarboxylase proenzyme, gene psd (YE0367), UniProt A1JIQ6, EC 4.1.1.65
  a 1,2-diacyl-sn-glycero-3-phospho-L-serine + H(+) = a 1,2-diacyl-sn-glycero-3-phosphoethanolamine + CO2 [RHEA:20828]
  Cofactors: pyruvate
  Location: Cell membrane; Peripheral membrane protein
  Function: Catalyzes the formation of phosphatidylethanolamine (PtdEtn) from phosphatidylserine (PtdSer).
  Evidence for the pathway: by sequence model
